Organism: Lacticaseibacillus casei (strain BL23) (Lactobacillus casei)

Sub-pathway: 5-amino-1-(5-phospho-D-ribosyl)imidazole from N(2)-formyl-N(1)-(5-phospho-D-ribosyl)glycinamide
Step 1 of 2: Phosphoribosylformylglycinamidine synthase subunit PurQ, gene purQ (LCABL_19710), UniProt B3WF98, EC 6.3.5.3, 3.5.1.2
  N(2)-formyl-N(1)-(5-phospho-beta-D-ribosyl)glycinamide + L-glutamine + ATP + H2O = 2-formamido-N(1)-(5-O-phospho-beta-D-ribosyl)acetamidine + L-glutamate + ADP + phosphate + H(+) [RHEA:17129]
  L-glutamine + H2O = L-glutamate + NH4(+) [RHEA:15889]
  Location: Cytoplasm
  Evidence for the pathway: by sequence model

Sub-pathway: 5-amino-1-(5-phospho-D-ribosyl)imidazole-4-carboxamide from 5-amino-1-(5-phospho-D-ribosyl)imidazole-4-carboxylate
Step 1 of 2: Phosphoribosylaminoimidazole-succinocarboxamide synthase, gene purC (LCABL_19730), UniProt B3WFA0, EC 6.3.2.6
  5-amino-1-(5-phospho-D-ribosyl)imidazole-4-carboxylate + L-aspartate + ATP = (2S)-2-[5-amino-1-(5-phospho-beta-D-ribosyl)imidazole-4-carboxamido]succinate + ADP + phosphate + 2 H(+) [RHEA:22628]
  Evidence for the pathway: by sequence model

Sub-pathway: 5-formamido-1-(5-phospho-D-ribosyl)imidazole-4-carboxamide from 5-amino-1-(5-phospho-D-ribosyl)imidazole-4-carboxamide (10-formyl THF route)
Step 1 of 1: Bifunctional purine biosynthesis protein PurH, gene purH (LCABL_19660), UniProt B3WF93, EC 2.1.2.3, 3.5.4.10
  (6R)-10-formyltetrahydrofolate + 5-amino-1-(5-phospho-beta-D-ribosyl)imidazole-4-carboxamide = 5-formamido-1-(5-phospho-D-ribosyl)imidazole-4-carboxamide + (6S)-5,6,7,8-tetrahydrofolate [RHEA:22192]
  IMP + H2O = 5-formamido-1-(5-phospho-D-ribosyl)imidazole-4-carboxamide [RHEA:18445]
  Evidence for the pathway: by sequence model

Sub-pathway: IMP from 5-formamido-1-(5-phospho-D-ribosyl)imidazole-4-carboxamide
Step 1 of 1: Bifunctional purine biosynthesis protein PurH, gene purH (LCABL_19660), UniProt B3WF93, EC 2.1.2.3, 3.5.4.10
  (6R)-10-formyltetrahydrofolate + 5-amino-1-(5-phospho-beta-D-ribosyl)imidazole-4-carboxamide = 5-formamido-1-(5-phospho-D-ribosyl)imidazole-4-carboxamide + (6S)-5,6,7,8-tetrahydrofolate [RHEA:22192]
  IMP + H2O = 5-formamido-1-(5-phospho-D-ribosyl)imidazole-4-carboxamide [RHEA:18445]
  Evidence for the pathway: by sequence model

Pathway: IMP biosynthesis via de novo pathway (purine metabolism) in Lacticaseibacillus casei (strain BL23) (Lactobacillus casei).
